EC 1.5.3.5: (S)-6-hydroxynicotine oxidase (BRENDA) (part 1 of 2)
Reaction: (S)-6-hydroxynicotine + H2O + O2 = 1-(6-hydroxypyridin-3-yl)-4-(methylamino)butan-1-one + H2O2
Class: Oxidoreductases > Acting on the CH-NH group of donors > With oxygen as acceptor
Synonyms: 6-hydroxy-L-nicotine oxidase, 6-hydroxy-L-nicotine:oxygen oxidoreductase, 6HLNO, L-6-hydroxynicotine oxidase, MAO
MetaCyc pathways: L-phenylalanine degradation IV (mammalian, via side chain); nicotine degradation I (pyridine pathway); nicotine degradation III (VPP pathway); phenylethanol biosynthesis; phenylethylamine degradation I
KEGG pathways: Phenylalanine metabolism

Protein:
- Paenarthrobacter nicotinovorans, Paenarthrobacter nicotinovorans PAO1, Sphingomonas melonis, Sphingomonas melonis TY [Ganas 2009, Wang 2012, Kachalova 2011, Fitzpatrick 2017, Wang 2017]
- formerly Arthrobacter oxidans; Paenarthrobacter nicotinovorans [Schenk 1998, Grether-Beck 1994, Pust 1989, Brandsch 1987, Swafford 1985, Hinkkanen 1983, Decker 1972, Palmer 1968, Dai 1968, Decker 1967, Decker 1965, Schenk 1999]
- isolated from tobacco plant rhizosphere in Shandong Province, China; Agrobacterium tumefaciens, Agrobacterium tumefaciens S33 [Wang 2012]
- 6-hlno (Q93NH4); Paenarthrobacter nicotinovorans [Kachalova 2010, Deay 2020, Yildiz 2021]
- A0A075XFI8; Ochrobactrum sp. SJY1 [Yu 2015]
- A0A0S4IEN1; Pseudomonas sp. JY-Q [Li 2021]
- nctB (A0A075BSX9); Shinella sp. [Qiu 2014]
- nicA2 (F8G0P2); Pseudomonas putida, Pseudomonas putida S16 [Tararina 2021]

Reaction and mechanism:
- (S)-6-hydroxynicotine + H2O + O2 = 1-(6-hydroxypyridin-3-yl)-4-(methylamino)butan-1-one + H2O2 (mechanism and roles of active site residues: Asn166 and Tyr311 bind the substrate, while Lys287 forms a water-mediated hydrogen bond with flavin N5); Paenarthrobacter nicotinovorans [Fitzpatrick 2017]

Natural substrates and products:
- enzyme production is induced by growing cells in D,L-nicotine as only source of carbon and nitrogen; Paenarthrobacter nicotinovorans [Grether-Beck 1994, Pust 1989, Dai 1968]
- it is synthesized only during the logarithmic and stationary phases of growth; Paenarthrobacter nicotinovorans [Swafford 1985]
- no activity with 6-hydroxy-D-nicotine; Paenarthrobacter nicotinovorans [Kachalova 2011]
- transformation of 6-hydroxy-L-nicotine to 6-hydroxy-N-methylmyosmine, 6-hydroxypseudooxynicotine formation, overview; Agrobacterium tumefaciens, Agrobacterium tumefaciens S33 [Wang 2012]
- (S)-6-hydroxynicotine + H2O + O2 -> 1-(6-hydroxypyrid-3-yl)-4-(methylamino)-butan-1-one + H2O2; Paenarthrobacter nicotinovorans [Brandsch 1987, Swafford 1985, Hinkkanen 1983, Decker 1972, Palmer 1968, Dai 1968, Decker 1965]
- (S)-6-hydroxynicotine + H2O + O2 -> 1-(6-hydroxypyrid-3-yl)-4-(methylamino)-butan-1-one + H2O2 (product: transitional product is 6-hydroxy-N-methylmyosmine that hydrolyses spontaneously); Paenarthrobacter nicotinovorans [Schenk 1998, Grether-Beck 1994, Pust 1989, Decker 1967]
- (S)-6-hydroxynicotine + H2O + O2 -> 1-(6-hydroxypyridin-3-yl)-4-(methylamino)butan-1-one + H2O2; Agrobacterium tumefaciens, Agrobacterium tumefaciens S33 [Wang 2012]
- (S)-6-hydroxynicotine + H2O + O2 -> 1-(6-hydroxypyridin-3-yl)-4-(methylamino)butan-1-one + H2O2 (absolute stereospecificity on the L-form); Paenarthrobacter nicotinovorans [Kachalova 2010]
- (S)-6-hydroxynicotine + H2O + O2 -> 1-(6-hydroxypyridin-3-yl)-4-(methylamino)butan-1-one + H2O2 (the enzyme catalyzes the oxidation of (S)-6-hydroxynicotine to 6-hydroxypseudooxynicotine during microbial catabolism of nicotine); Paenarthrobacter nicotinovorans [Fitzpatrick 2017]
- (S)-6-hydroxynicotine + H2O + O2 -> 1-(6-hydroxypyridin-3-yl)-4-(methylamino)butan-1-one + H2O2 (the enzyme is essential for nicotine or (S)-6-hydroxynicotine degradation); Shinella sp. [Qiu 2014]
- (S)-6-hydroxynicotine + H2O + O2 -> 1-(6-hydroxypyridin-3-yl)-4-(methylamino)butan-1-one + H2O2 (the enzyme is involved in degradation of nicotine); Ochrobactrum sp. SJY1 [Yu 2015]
- 6-hydroxy-L-nicotine + H2O + O2 -> 6-hydroxy-N-methylmyosmine + NH3 + H2O2; Paenarthrobacter nicotinovorans [Kachalova 2011]

Substrates and products:
- also oxidizes circular secondary and tertiary amines; Paenarthrobacter nicotinovorans [Schenk 1999]
- measurement of enzyme activity using dichlorindophenol. 6-Hydroxypseudooxynicotine forms from 6-hydroxy-N-methylmyosmine non-enzymatically; Agrobacterium tumefaciens, Agrobacterium tumefaciens S33 [Wang 2012]
- synthesis of 6-hydroxy-N-methylmyosmine and 6-hydroxy-pseudooxynicotine from 6-hydroxy-L-nicotine. 6-Hydroxypseudooxynicotine forms from 6-hydroxy-N-methylmyosmine non-enzymatically; Paenarthrobacter nicotinovorans [Wang 2012]
- (S)-6-hydroxynicotine + H2O + O2 -> 1-(6-hydroxypyrid-3-yl)-4-(methylamino)-butan-1-one + H2O2; Paenarthrobacter nicotinovorans [Deay 2020]
- (S)-6-hydroxynicotine + H2O + O2 -> 1-(6-hydroxypyridin-3-yl)-4-(methylamino)butan-1-one + H2O2; Ochrobactrum sp. SJY1, Paenarthrobacter nicotinovorans, Sphingomonas melonis, Sphingomonas melonis TY [Yu 2015, Fitzpatrick 2017, Wang 2017]
- (S)-6-hydroxynicotine + H2O + O2 -> 1-(6-hydroxypyridin-3-yl)-4-(methylamino)butan-1-one + H2O2 (absolute stereospecificity on the L-form; product: intermediate product 6-hydroxy-N-methylmyosmine, which hydrolyzes to 6-hydroxy-pseudooxynicotine); Paenarthrobacter nicotinovorans [Kachalova 2010]
- (S)-6-hydroxynicotine + H2O + O2 -> 1-(6-hydroxypyridin-3-yl)-4-(methylamino)butan-1-one + H2O2 (the enzyme converts (S)-6-hydroxynicotine into 6-hydroxy-N-methylmyosmine which then spontaneously hydrolyzes into 6-hydroxypseudooxynicotine. (S)-6-Hydroxynicotine is the preferred substrate in vivo. The enzyme shows no activities toward the R enantiomer of nicotine or 6-hydroxynicotine); Shinella sp. [Qiu 2014]
- (S)-6-hydroxynicotine + H2O + O2 -> 6-hydroxy-pseudooxynicotine + H2O2; Paenarthrobacter nicotinovorans, Paenarthrobacter nicotinovorans PAO1 [Ganas 2009]
- (S)-6-hydroxynornicotine + H2O + O2 -> ?; Paenarthrobacter nicotinovorans [Fitzpatrick 2017]
- (S)-nicotine + H2O + O2 -> N-methylmyosmine + H2O2; Paenarthrobacter nicotinovorans [Deay 2020]
- (S)-nicotine + H2O + O2 -> N-methylmyosmine + H2O2 (N-methyl-myosmine, which is nonenzymatically hydrolyzed to pseudooxynicotine. The flavoenzyme preferentially oxidizes tertiary amines with an efficient reductive half-reaction and a very slow oxidative half-reaction when O2 is the oxidizing substrate, suggesting that the true oxidizing agent is unknown); Pseudomonas putida, Pseudomonas putida S16 [Tararina 2021]
- (S)-nicotine + H2O + O2 -> N-methylmyosmine + H2O2 (the enzyme converts (S)-nicotine into N-methylmyosmine, which spontaneously hydrolyzes into pseudooxynicotine); Shinella sp. [Qiu 2014]
- 2-phenylethylamine + H2O + O2 -> 2-phenylethanal + NH3 + H2O2; Paenarthrobacter nicotinovorans [Kachalova 2011]
- benzylamine + H2O + O2 -> benzaldehyde + NH3 + H2O2; Paenarthrobacter nicotinovorans [Kachalova 2011]
- L-6-hydroxy-nor-nicotine + H2O + O2 -> 1-(6-hydroxypyrid-3-yl)-4-aminobutan-1-one + H2O2; Paenarthrobacter nicotinovorans [Palmer 1968, Decker 1965]
- nicotine + H2O + O2 -> N-methylmyosmine + H2O2; Pseudomonas sp. JY-Q [Li 2021]

Cofactors:
- FAD; Paenarthrobacter nicotinovorans, Pseudomonas sp. JY-Q [Decker 1967, Decker 1965, Kachalova 2011, Li 2021]
- FAD (1 FAD per subunit, non-covalently bound); Paenarthrobacter nicotinovorans [Schenk 1998, Grether-Beck 1994, Pust 1989, Brandsch 1987, Swafford 1985, Hinkkanen 1983, Decker 1972, Palmer 1968, Dai 1968, Schenk 1999]
- FAD (4 mol FAD per mol protein); Paenarthrobacter nicotinovorans [Palmer 1968]
- FAD (binding domain structure, overview. The flavin may have a role in oxygen activation involving replacement of the water molecule by oxygen and superoxide formation); Paenarthrobacter nicotinovorans [Kachalova 2010]
- FAD (conserved FAD-binding domain); Pseudomonas putida [Tararina 2021]
- FAD (flavoprotein); Paenarthrobacter nicotinovorans [Fitzpatrick 2017]
- FAD (flavoprotein. FAD content is determined to be 1.0 of FAD per mole subunit); Shinella sp. [Qiu 2014]
- FAD (has an adenylate-binding domain); Paenarthrobacter nicotinovorans [Brandsch 1987]
- FAD (the FAD content of freshly prepared wild type enzyme averages 0.17 mol FAD per mol enzyme. The FAD content of MBP-tagged enzyme averages 0.8 mol FAD per mol of enzyme); Paenarthrobacter nicotinovorans [Deay 2020]
- FAD (tightly bound to the enzyme); Ochrobactrum sp. SJY1 [Yu 2015]
- NAD+; Pseudomonas sp. JY-Q [Li 2021]

Metals and ions:
- the enzyme does not require Al3+, Ca2+, Mg2+, or Mn2+ for its activity; Shinella sp. [Qiu 2014]
- the reaction progresses without the participation of metal ions; Ochrobactrum sp. SJY1 [Yu 2015]

Activators (+):
- MoO42- (induces enzyme expression activity); Paenarthrobacter nicotinovorans [Grether-Beck 1994]

Inhibitors (-):
- (R)-6-hydroxynicotine; Paenarthrobacter nicotinovorans [Kachalova 2010]
- 6-hydroxy-D-nicotine; Paenarthrobacter nicotinovorans [Decker 1967, Kachalova 2011]
- 6-hydroxy-D-nicotine (50% inhibition at 0.18 mM); Paenarthrobacter nicotinovorans [Decker 1965]
- 6-hydroxy-D-nicotine (competitive inhibitor); Paenarthrobacter nicotinovorans [Pust 1989, Decker 1972]
- Ag+ (1 mM, about 85% inhibition); Shinella sp. [Qiu 2014]
- Co2+ (1 mM, about 10% inhibition); Shinella sp. [Qiu 2014]
- Cu2+ (1 mM, about 85% inhibition); Shinella sp. [Qiu 2014]
- DL-2-hydroxynicotine; Paenarthrobacter nicotinovorans [Decker 1967]
- EDTA (incubation for 1 h completely inhibits enzymatic activity); Shinella sp. [Qiu 2014]
- Hg2+ (1 mM, about 80% inhibition); Shinella sp. [Qiu 2014]
- HgCl2 (100% inhibition at 0.005 mM); Paenarthrobacter nicotinovorans [Dai 1968]
- methylene blue (strong inhibitor); Paenarthrobacter nicotinovorans [Decker 1972, Decker 1967]
- Na2MoO4 (12% inhibition at 0.05 mM); Paenarthrobacter nicotinovorans [Dai 1968]
- o-phenanthroline (69% inhibition at 9 mM); Paenarthrobacter nicotinovorans [Dai 1968]
- p-chloromercuriphenylsulfonate (60% inhibition at 0.025 mM, inhibition can be reversed by an excess of thiol compounds); Paenarthrobacter nicotinovorans [Dai 1968]
- SDS (incubation for 1 h completely inhibits enzymatic activity); Shinella sp. [Qiu 2014]
- Urea (at 4 M, 38% inhibition and at 7.2 M, 93% inhibition); Paenarthrobacter nicotinovorans [Dai 1968]
- Zn2+ (1 mM, about 25% inhibition); Shinella sp. [Qiu 2014]
- ZnSO4 (57% inhibition at 0.05 mM); Paenarthrobacter nicotinovorans [Dai 1968]

Ki:
- 0.1 mM for (R)-6-hydroxynicotine (pH and temperature not specified in the publication); Paenarthrobacter nicotinovorans [Kachalova 2010]
- 0.1 mM for 6-hydroxy-D-nicotine; Paenarthrobacter nicotinovorans [Decker 1967]
- 0.31 mM for DL-2-hydroxynicotine; Paenarthrobacter nicotinovorans [Decker 1967]

KM:
- 0.000082 mM for FAD; Paenarthrobacter nicotinovorans [Decker 1972]
- 0.000114 mM for (S)-nicotine (pH and temperature not specified in the publication); Pseudomonas putida [Tararina 2021]
- 0.011 mM for (S)-6-hydroxynicotine (pH 7.0, 25°C, mutant enzyme K287M); Paenarthrobacter nicotinovorans [Fitzpatrick 2017]
- 0.019 mM for (S)-6-hydroxynicotine (pH 7.0, 40°C); Shinella sp. [Qiu 2014]
- 0.02 mM for (S)-6-hydroxynicotine (pH and temperature not specified in the publication); Paenarthrobacter nicotinovorans [Kachalova 2010]
- 0.02 mM for 6-hydroxy-L-nicotine; Paenarthrobacter nicotinovorans [Decker 1972, Decker 1965]
- 0.06 mM for (S)-6-hydroxynicotine (wild-type, pH 7.4, 22°C); Paenarthrobacter nicotinovorans [Deay 2020]
- 0.064 mM for (S)-6-hydroxynornicotine (pH 7.0, 25°C, wild-type enzyme); Paenarthrobacter nicotinovorans [Fitzpatrick 2017]
- 0.13 mM for (S)-6-hydroxynicotine (pH 7.0, 25°C, wild-type enzyme); Paenarthrobacter nicotinovorans [Fitzpatrick 2017]
- 0.19 mM for O2 (pH 7.0, 25°C, mutant enzyme Y311F, cosubstrate: (S)-6-hydroxynicotine); Paenarthrobacter nicotinovorans [Fitzpatrick 2017]
- 0.2 mM for (S)-6-hydroxynicotine (pH 7.0, 25°C, mutant enzyme Y311F); Paenarthrobacter nicotinovorans [Fitzpatrick 2017]
- 0.2 mM for O2 (pH 7.0, 25°C, mutant enzyme N166A, cosubstrate: (S)-6-hydroxynicotine); Paenarthrobacter nicotinovorans [Fitzpatrick 2017]
- 0.225 mM for Nicotine (37°C, pH not specified in the publication); Pseudomonas sp. JY-Q [Li 2021]
- 0.29 mM for O2 (pH 7.0, 25°C, wild-type enzyme, cosubstrate: (S)-6-hydroxynicotine); Paenarthrobacter nicotinovorans [Fitzpatrick 2017]
- 0.34 mM for (S)-6-hydroxynicotine (pH 7.0, 25°C, mutant enzyme N166A); Paenarthrobacter nicotinovorans [Fitzpatrick 2017]
- 0.346 mM for Nicotine (37°C, pH not specified in the publication); Pseudomonas sp. JY-Q [Li 2021]
- 0.396 mM for (S)-nicotine (pH 7.0, 40°C); Shinella sp. [Qiu 2014]
- 0.46 mM for O2 (pH 7.0, 25°C, wild-type enzyme, cosubstrate: (S)-6-hydroxynornicotine); Paenarthrobacter nicotinovorans [Fitzpatrick 2017]
- 1.1 mM for (S)-6-hydroxynornicotine (pH 7.0, 25°C, mutant enzyme Y311F); Paenarthrobacter nicotinovorans [Fitzpatrick 2017]
- 1.2 mM for (S)-6-hydroxynornicotine (pH 7.0, 25°C, mutant enzyme N166A); Paenarthrobacter nicotinovorans [Fitzpatrick 2017]
- 13 mM for (S)-nicotine (mutant R274A/Y311W/C417W, pH 7.4, 37°C); Paenarthrobacter nicotinovorans [Deay 2020]
- 13 mM for (S)-nicotine (wild-type, pH 7.4, 22°C); Paenarthrobacter nicotinovorans [Deay 2020]
- 16 mM for (S)-nicotine (mutant R274A/Y311W/C417W, pH 7.4, 22°C); Paenarthrobacter nicotinovorans [Deay 2020]
- 19 mM for (S)-nicotine (mutant Y311W, pH 7.4, 22°C); Paenarthrobacter nicotinovorans [Deay 2020]
- 2.7 mM for (S)-6-hydroxynicotine (mutant R274A/Y311W/C417W, pH 7.4, 22°C); Paenarthrobacter nicotinovorans [Deay 2020]
- 24.6 mM for (S)-6-hydroxynicotine (pH 8.0, 25°C); Ochrobactrum sp. SJY1 [Yu 2015]
- 3.4 mM for (S)-6-hydroxynicotine (mutant Y311W, pH 7.4, 22°C); Paenarthrobacter nicotinovorans [Deay 2020]

kcat:
- 0.1 s-1 for (S)-nicotine (wild-type, pH 7.4, 22°C); Paenarthrobacter nicotinovorans [Deay 2020]
- 0.26 s-1 for (S)-6-hydroxynicotine (pH 7.0, 25°C, mutant enzyme K287M); Paenarthrobacter nicotinovorans [Fitzpatrick 2017]
- 1.14 s-1 for (S)-nicotine (mutant R274A/Y311W/C417W, pH 7.4, 37°C); Paenarthrobacter nicotinovorans [Deay 2020]
- 1.44 s-1 for (S)-nicotine (mutant Y311W, pH 7.4, 22°C); Paenarthrobacter nicotinovorans [Deay 2020]
- 16 s-1 for (S)-6-hydroxynornicotine (pH 7.0, 25°C, wild-type enzyme); Paenarthrobacter nicotinovorans [Fitzpatrick 2017]
- 2.03 s-1 for (S)-nicotine (pH 7.0, 40°C); Shinella sp. [Qiu 2014]
- 2.5 s-1 for (S)-6-hydroxynicotine (mutant R274A/Y311W/C417W, pH 7.4, 22°C); Paenarthrobacter nicotinovorans [Deay 2020]
- 2.5 s-1 for (S)-6-hydroxynornicotine (pH 7.0, 25°C, mutant enzyme N166A); Paenarthrobacter nicotinovorans [Fitzpatrick 2017]
- 2.65 s-1 for (S)-nicotine (mutant R274A/Y311W/C417W, pH 7.4, 22°C); Paenarthrobacter nicotinovorans [Deay 2020]
- 20.9 s-1 for (S)-6-hydroxynicotine (pH 7.0, 25°C, mutant enzyme Y311F); Paenarthrobacter nicotinovorans [Fitzpatrick 2017]
- 25.8 s-1 for (S)-6-hydroxynicotine (pH 8.0, 25°C); Ochrobactrum sp. SJY1 [Yu 2015]
- 29.3 s-1 for 6-hydroxy-L-nicotine; Paenarthrobacter nicotinovorans [Decker 1972, Dai 1968]
- 4.8 s-1 for (S)-6-hydroxynicotine (pH 7.0, 25°C, mutant enzyme N166A); Paenarthrobacter nicotinovorans [Fitzpatrick 2017]
- 56 s-1 for (S)-6-hydroxynicotine (wild-type, pH 7.4, 22°C); Paenarthrobacter nicotinovorans [Deay 2020]
- 7.3 s-1 for (S)-6-hydroxynicotine (pH 7.0, 40°C); Shinella sp. [Qiu 2014]
- 78 s-1 for (S)-6-hydroxynicotine (pH 7.0, 25°C, wild-type enzyme); Paenarthrobacter nicotinovorans [Fitzpatrick 2017]
- 9 s-1 for (S)-6-hydroxynicotine (mutant Y311W, pH 7.4, 22°C); Paenarthrobacter nicotinovorans [Deay 2020]
- 9.1 s-1 for (S)-6-hydroxynornicotine (pH 7.0, 25°C, mutant enzyme Y311F); Paenarthrobacter nicotinovorans [Fitzpatrick 2017]

kcat/KM:
- 0.0076 mM-1 s-1 for (S)-nicotine (mutant Y311W, pH 7.4, 22°C); Paenarthrobacter nicotinovorans [Deay 2020]
- 0.0077 mM-1 s-1 for (S)-nicotine (wild-type, pH 7.4, 22°C); Paenarthrobacter nicotinovorans [Deay 2020]
- 0.018 mM-1 s-1 for Nicotine (37°C, pH not specified in the publication); Pseudomonas sp. JY-Q [Li 2021]
- 0.0204 mM-1 s-1 for (S)-nicotine (mutant R274A/Y311W/C417W, pH 7.4, 22°C); Paenarthrobacter nicotinovorans [Deay 2020]
- 0.024 mM-1 s-1 for Nicotine (37°C, pH not specified in the publication); Pseudomonas sp. JY-Q [Li 2021]
- 0.048 mM-1 s-1 for O2 (pH 7.0, 25°C, mutant enzyme K287M, cosubstrate: (S)-6-hydroxynicotine); Paenarthrobacter nicotinovorans [Fitzpatrick 2017]
- 0.0877 mM-1 s-1 for (S)-nicotine (mutant R274A/Y311W/C417W, pH 7.4, 37°C); Paenarthrobacter nicotinovorans [Deay 2020]
- 1020 mM-1 s-1 for (S)-6-hydroxynicotine (wild-type, pH 7.4, 22°C); Paenarthrobacter nicotinovorans [Deay 2020]
- 103 mM-1 s-1 for (S)-6-hydroxynicotine (pH 7.0, 25°C, mutant enzyme Y311F); Paenarthrobacter nicotinovorans [Fitzpatrick 2017]
- 110 mM-1 s-1 for O2 (pH 7.0, 25°C, mutant enzyme Y311F, cosubstrate: (S)-6-hydroxynicotine); Paenarthrobacter nicotinovorans [Fitzpatrick 2017]
- 14 mM-1 s-1 for (S)-6-hydroxynicotine (pH 7.0, 25°C, mutant enzyme N166A); Paenarthrobacter nicotinovorans [Fitzpatrick 2017]
- 150 mM-1 s-1 for O2 (pH 7.0, 25°C, wild-type enzyme, cosubstrate: (S)-6-hydroxynornicotine); Paenarthrobacter nicotinovorans [Fitzpatrick 2017]
- 2 mM-1 s-1 for (S)-6-hydroxynornicotine (pH 7.0, 25°C, mutant enzyme N166A); Paenarthrobacter nicotinovorans [Fitzpatrick 2017]
- 24 mM-1 s-1 for (S)-6-hydroxynicotine (pH 7.0, 25°C, mutant enzyme K287M); Paenarthrobacter nicotinovorans [Fitzpatrick 2017]
- 24 mM-1 s-1 for O2 (pH 7.0, 25°C, mutant enzyme N166A, cosubstrate: (S)-6-hydroxynicotine); Paenarthrobacter nicotinovorans [Fitzpatrick 2017]
- 26.5 mM-1 s-1 for (S)-6-hydroxynicotine (mutant Y311W, pH 7.4, 22°C); Paenarthrobacter nicotinovorans [Deay 2020]
- 270 mM-1 s-1 for O2 (pH 7.0, 25°C, wild-type enzyme, cosubstrate: (S)-6-hydroxynicotine); Paenarthrobacter nicotinovorans [Fitzpatrick 2017]
- 370 mM-1 s-1 for (S)-6-hydroxynornicotine (pH 7.0, 25°C, wild-type enzyme); Paenarthrobacter nicotinovorans [Fitzpatrick 2017]
- 600 mM-1 s-1 for (S)-6-hydroxynicotine (pH 7.0, 25°C, wild-type enzyme); Paenarthrobacter nicotinovorans [Fitzpatrick 2017]
- 8.6 mM-1 s-1 for (S)-6-hydroxynornicotine (pH 7.0, 25°C, mutant enzyme Y311F); Paenarthrobacter nicotinovorans [Fitzpatrick 2017]
- 9.26 mM-1 s-1 for (S)-6-hydroxynicotine (mutant R274A/Y311W/C417W, pH 7.4, 22°C); Paenarthrobacter nicotinovorans [Deay 2020]

Specific activity:
- 0.462 µmol/min/mg (strain S33, pH 7.0, 30°C); Agrobacterium tumefaciens [Wang 2012]
- 4.73 µmol/min/mg; Paenarthrobacter nicotinovorans [Dai 1968]

Function:
- the flavin may have a role in oxygen activation involving replacement of the water molecule by oxygen and superoxide formation. The orientation of the bound substrate relative to the isoalloxazine ring of the FAD cofactor is suitable for hydride transfer dehydrogenation at the carbon atom that forms the chiral center of the substrate molecule, substrate-binding mode, overview. In the dithionite-reduced 6HLNO, the natural substrate 6-hydroxy-L-nicotine is located in a tight cavity suggesting that the binding geometry of this unproductive complex may be closely similar as under oxidizing conditions; Paenarthrobacter nicotinovorans [Kachalova 2010]
- evolution (enzyme is part of a nicotine-degrading gene cluster, ndp, containing the nicotine hydroxylase, 6-hydroxy-L-nicotine oxidase, 6-hydroxypseudooxynicotine oxidase, and 6-hydroxy-3-succinyl-pyridine monooxygenase responsible for catalyzing the transformation of nicotine to 2,5-dihydropyridine. The linked ndpHFEG genes shared by the variant of the pyridine and pyrrolidine pathways and pyrrolidine pathways indicate that these two pathways might share the same origin); Sphingomonas melonis [Wang 2017]
- metabolism (pathways of nicotine degradation by bacteria); Paenarthrobacter nicotinovorans [Wang 2012]
- metabolism (resiudes Asn166, Tyr311, and Lys287 as well as an active site water molecule have roles in the catalysis of the enzyme. A hydride transfer mechanism is the only viable mechanism for catalysis. During the hydride transfer process an active site water molecule bridges FAD and Lys287 through H-bonding interaction. A series of H-bonding interactions coupled with van der Waals interactions keep FAD and substrate S-6-hydroxynicotine closer. FAD achieves a bent conformation); Paenarthrobacter nicotinovorans [Yildiz 2021]
- metabolism (the deletion and complementation of the nctB gene shows that this enzyme is essential for nicotine or (S)-6-hydroxynicotine degradation); Shinella sp. [Qiu 2014]
- metabolism (the enzyme catalyzes the oxidation of (S)-6-hydroxynicotine to 6-hydroxypseudooxynicotine during microbial catabolism of nicotine); Paenarthrobacter nicotinovorans [Fitzpatrick 2017]
- metabolism (the enzyme is involved in nicotine degradation, five hydroxylated-pyridine intermediates during the cell growth on nicotine and during transformation of nicotine within resting cells, overview. Agrobacterium strain S33 employs a novel pathway that is different from the two characterized pathways described in Arthrobacter and Pseudomonas. Agrobacterium strain S33 is able to transform nicotine to 6-hydroxypseudooxynicotine first via the pyridine pathway through 6-hydroxy-L-nicotine and 6-hydroxy-N-methylmyosmine, and then, it turns to the pyrrolidine pathway with the formation of 6-hydroxy-3-succinoylpyridine and 2,5-dihydroxypyridine. The cell extract can transform 6-hydroxypseudooxynicotine into 6-hydroxy-3-succinoylpyridine by coupling with 6-hydroxy-Lnicotine oxidation reaction by 6-hydroxy-L-nicotine oxidase. Pathways of nicotine degradation by bacteria,, overview); Agrobacterium tumefaciens [Wang 2012]
- physiological function (after disruption of ndpB gene, the mutant strain loses the ability to grow on nicotine and accumulates 6-hydroxynicotine); Sphingomonas melonis [Wang 2017]
- physiological function (expression of the 6-hydroxy-L-nicotine oxidase gene allows the bacterium to take up L-nicotine); Paenarthrobacter nicotinovorans [Ganas 2009]

Expression:
- up-regulated (expression is induced by nicotine or other nicotine degradation intermediates); Sphingomonas melonis [Wang 2017]

Localisation:
- cytoplasm; Paenarthrobacter nicotinovorans [Swafford 1985]

Post-translational modification:
- lipoprotein (a diacylglycerophospholipid molecule is non-covalently bound to each enzyme protomer. The fatty acid chains occupy hydrophobic channels that penetrate deep into the interior of the substrate-binding domain of each subunit. The solvent-exposed glycerophosphate moiety is located at the subunit-subunit interface); Paenarthrobacter nicotinovorans [Kachalova 2010]

Variants:
- adding a maltose-binding protein tag onto the N-terminus markedly increases the thermal stability of the enzyme and increases the observed Vmax value for 6-OH-nicotine by about 4.5fold, due to an increase in the occupancy of the flavin cofactor following expression and purification; Paenarthrobacter nicotinovorans [Deay 2020]
- D166Q (mutation slightly reduces the KM for nicotine, it also reduced enzyme turnover by 5fold with nicotine); Paenarthrobacter nicotinovorans [Deay 2020]
- K287M (mutation results in an about 10-fold decreases in kcat/Km and k(red) for (S)-6-hydroxynicotine and a 6000-fold decrease in the kcat/Km value for oxygen); Paenarthrobacter nicotinovorans [Fitzpatrick 2017]
- N166A (mutation results in an about 30fold decrease in kcat/Km and k(red) for (S)-6-hydroxynicotine, respectively, with larger effects on the kcat/Km value for (S)-6-hydroxynornicotine. The shapes of the pH profiles are not altered); Paenarthrobacter nicotinovorans [Fitzpatrick 2017]
- N462H (the variant shows moderately higher oxidase activity, reductive half-reaction using (S)-nicotine is significantly slower than that of wild-type enzyme); Pseudomonas putida [Tararina 2021]
- N462Y/W427Y (mutant enzyme shows increased catalytic activity); Pseudomonas putida [Tararina 2021]
- R274A/Y311W/C417W (combination of mutations predicted to enhance enzyme stability, and mutation Y311W. The triple mutant displays an increased kcat value for nicotine resulting in a comparatively robust oxidation of (S)-nicotine, at the same time reducing the specificity for (S)-OH-nicotine by more than 100fold and increasing that for (S)-nicotine by more than fold); Paenarthrobacter nicotinovorans [Deay 2020]
- W427V (the variant shows moderately higher oxidase activity, reductive half-reaction using (S)-nicotine is significantly slower than that of wild-type enzyme); Pseudomonas putida [Tararina 2021]
- Y311F (mutation results in an about 30fold decrease in kcat/Km and k(red) for (S)-6-hydroxynicotine, respectively, with larger effects on the kcat/Km value for (S)-6-hydroxynornicotine. The shapes of the pH profiles are not altered); Paenarthrobacter nicotinovorans [Fitzpatrick 2017]
- Y311W (active site residue Tyr311 forms a hydrogen bond with the hydroxyl group of (S)-6-OH-nicotine within the catalytic pocket. Replacement by a tryptophan residue reduces the kcat for (S)-6-OH-nicotine by more than 6fold); Paenarthrobacter nicotinovorans [Deay 2020]

Subunits:
- x * 55700, SDS-PAGE; Pseudomonas sp. JY-Q [Li 2021]
- x * 56100, SDS-PAGE; Pseudomonas sp. JY-Q [Li 2021]
- dimer (the active enzyme exists as a stable dimer in solution); Paenarthrobacter nicotinovorans [Kachalova 2010]
- homodimer; Paenarthrobacter nicotinovorans [Grether-Beck 1994, Hinkkanen 1983]
- homodimer (2 * 46265, amino acid analysis); Paenarthrobacter nicotinovorans [Schenk 1998, Schenk 1999]
- homodimer (2 * 47000, sedimentation equilibrium); Paenarthrobacter nicotinovorans [Dai 1968]
- homodimer (2 * 50000, SDS-PAGE); Shinella sp. [Qiu 2014]
- homodimer (2 * 53000); Paenarthrobacter nicotinovorans [Swafford 1985]

Molecular weight:
- 140000 Da; Paenarthrobacter nicotinovorans [Palmer 1968]
- 46265 Da (2 * 46265, amino acid analysis); Paenarthrobacter nicotinovorans [Schenk 1998, Schenk 1999]
- 47000 Da (2 * 47000, sedimentation equilibrium); Paenarthrobacter nicotinovorans [Dai 1968]
- 53000 Da (2 * 53000); Paenarthrobacter nicotinovorans [Swafford 1985]
- 93000 Da (sedimentation equilibrium); Paenarthrobacter nicotinovorans [Decker 1972]

References:
[Schenk 1998] Schenk, S.; Hoelz, A.; Krauss, B.; Decker, K. Gene structures and properties of enzymes of the plasmid-encoded nicotine catabolism of Arthrobacter nicotinovorans (1998), J. Mol. Biol., 284, 1323-1339.
[Grether-Beck 1994] Grether-Beck, S.; Igloi, G.L.; Pust, S.; Schilz, E.; Decker, K.; Brandsch, R. Structural analysis and molybdenum-dependent expression of the pAO1-encoded nicotine dehydrogenase genes of Arthrobacter nicotinovorans (1994), Mol. Microbiol., 13, 929-936.
[Pust 1989] Pust, S.; Vervoort, J.; Decker, K.; Bacher, A.; Muller, F. 13C, 15N, and 31P NMR studies on 6-hydroxy-L-nicotine oxidase from Arthrobacter oxidans (1989), Biochemistry, 28, 516-521.
[Brandsch 1987] Brandsch, R.; Hinkkanen, A.E.; Mauch, L.; Nagursky, H.; Decker, K. 6-Hydroxy-D-nicotine oxidase of Arthrobacter oxidans. Gene structure of the flavoenzyme and its relationship to 6-hydroxy-L-nicotine oxidase (1987), Eur. J. Biochem., 167, 315-320.
[Swafford 1985] Swafford, J.R.; Reeves, H.C.; Brandsch, R. Localization of the enantiozymes of 6-hydroxy-nicotine oxidase in Arthrobacter oxidans by electron immunochemistry (1985), J. Bacteriol., 163, 792-795.
[Hinkkanen 1983] Hinkkanen, A.; Lilius, E.M.; Nowack, J.; Maas, R.; Decker, K. Purification of the flavoproteins 6-hydroxy-D- and 6-hydroxy-L-nicotine oxidase using hydrophobic affinity chromatography (1983), Hoppe-Seyler's Z. Physiol. Chem., 364, 801-806.
[Decker 1972] Decker, K.; Dai, V.D.; Möhler, H.; Bruhmuller, M. D- and L-6-hydroxynicotine oxidase, enantioenzymes of Arthrobacter oxidans (1972), Z. Naturforsch. B, 27, 1072-1073.
[Palmer 1968] Palmer, G.; Massey, V. Mechanisms of flavoprotein catalysis (1968), Biol. Oxidations (Singer, T. P. , ed. ), , 263-300.
[Dai 1968] Dai, V.D.; Decker, K.; Sund, H. Purification and properties of L-6-hydroxynicotine oxidase (1968), Eur. J. Biochem., 4, 95-102.
[Decker 1967] Decker, K.; Dai, V.D. Mechanism and specifcity of L- and D-6-hydroxynicotine oxidase (1967), Eur. J. Biochem., 3, 132-138.
[Decker 1965] Decker, K.; Bleeg, H. Induction and purification of stereospecific nicotine oxidizing enzymes from Arthrobacter oxidans (1965), Biochim. Biophys. Acta, 105, 313-324.
[Schenk 1999] Schenk, S.; Decker, K. Horizontal gene transfer involved in the convergent evolution of the plasmid-encoded enantioselective 6-hydroxynicotine oxidases (1999), J. Mol. Evol., 48, 178-186.
[Ganas 2009] Ganas, P.; Brandsch, R. Uptake of L-nicotine and of 6-hydroxy-L-nicotine by Arthrobacter nicotinovorans and by Escherichia coli is mediated by facilitated diffusion and not by passive diffusion or active transport (2009), Microbiology, 155, 1866-1877.
[Kachalova 2010] Kachalova, G.S.; Bourenkov, G.P.; Mengesdorf, T.; Schenk, S.; Maun, H.R.; Burghammer, M.; Riekel, C.; Decker, K.; Bartunik, H.D. Crystal structure analysis of free and substrate-bound 6-hydroxy-L-nicotine oxidase from Arthrobacter nicotinovorans (2010), J. Mol. Biol., 396, 785-799.
[Wang 2012] Wang, S.; Huang, H.; Xie, K.; Xu, P. Identification of nicotine biotransformation intermediates by Agrobacterium tumefaciens strain S33 suggests a novel nicotine degradation pathway (2012), Appl. Microbiol. Biotechnol., 95, 1567-1578.
[Kachalova 2011] Kachalova, G.; Decker, K.; Holt, A.; Bartunik, H.D. Crystallographic snapshots of the complete reaction cycle of nicotine degradation by an amine oxidase of the monoamine oxidase (MAO) family (2011), Proc. Natl. Acad. Sci. USA, 108, 4800-4805.
[Qiu 2014] Qiu, J.; Wei, Y.; Ma, Y.; Wen, R.; Wen, Y.; Liu, W. A novel (S)-6-hydroxynicotine oxidase gene from Shinella sp. strain HZN7 (2014), Appl. Environ. Microbiol., 80, 5552-5560 .
[Yu 2015] Yu, H.; Tang, H.; Zhu, X.; Li, Y.; Xu, P. Molecular mechanism of nicotine degradation by a newly isolated strain, Ochrobactrum sp. strain SJY1 (2015), Appl. Environ. Microbiol., 81, 272-281 .
[Fitzpatrick 2017] Fitzpatrick, P.F.; Chadegani, F.; Zhang, S.; Dougherty, V. Mechanism of flavoprotein L-6-hydroxynicotine oxidase pH and solvent isotope effects and identification of key active site residues (2017), Biochemistry, 56, 869-875 .
[Deay 2020] Deay, D.I.; Colvert, K.; Gao, F.; Seibold, S.; Goyal, P.; Aillon, D.; Petillo, P.; Richter, M. An active site mutation in 6-hydroxy-L-nicotine oxidase from Arthrobacter nicotinovorans changes the substrate specificity in favor of (S)-nicotine (2020), Arch. Biochem. Biophys., 692, 108520 .
[Tararina 2021] Tararina, M.A.; Dam, K.K.; Dhingra, M.; Janda, K.D.; Palfey, B.A.; Allen, K.N. Fast kinetics reveals rate-limiting oxidation and the role of the aromatic cage in the mechanism of the nicotine-degrading enzyme NicA2 (2021), Biochemistry, 60, 259-273 .
[Wang 2017] Wang, H.; Zhi, X.; Qiu, J.; Shi, L.; Lu, Z. Characterization of a novel nicotine degradation gene cluster ndp in Sphingomonas melonis TY and its evolutionary analysis (2017), Front. Microbiol., 8, 337 .
[Yildiz 2021] Yildiz, I.; Yildiz, B.S. Mechanistic study of L-6-hydroxynicotine oxidase by DFT and ONIOM methods (2021), J. Mol. Model., 27, 53 .
[Li 2021] Li, J.; Shen, M.; Chen, Z.; Pan, F.; Yang, Y.; Shu, M.; Chen, G.; Jiao, Y.; Zhang, F.; Linhardt, R.; Zhong, W. Expression and functional identification of two homologous nicotine dehydrogenases, NicA2 and Nox, from Pseudomonas sp. JY-Q (2021), Protein Expr. Purif., 178, 105767 .